Groups of genes

Organism: Bacillus subtilis 168
Source: SubtiWiki functional category

Sub-categories: Essential genes; Efp-dependent proteins; Secreted proteins; Quasi-essential genes; Strongly expressed understudied proteins; GTP-binding proteins; Phosphoproteins; Universally conserved proteins; Poorly characterized/ putative enzymes; Proteins of unknown function; NcRNA; Pseudogenes; Membrane proteins; Short peptides
